Causal activity model. Organism: Danio rerio.

1. activity of ism1 [PMID 34302859]
   is causally upstream of or within antiviral innate immune response [PMID 34302859]

Gene products: ism1

Model: antiviral immune response enabled by ism1 (D.rerio)